One subsystem of OptFlux repository model iMG746, a genome-scale metabolic model of an organism that the file does not name: 33 reactions and 36 genes.

1. phenylacetate CoA ligase, EC 6.2.1.30
   ATP + Coenzyme-A + Phenylacetic-acid => AMP + Phenylacetyl-CoA + Diphosphate  (cytoplasm)
   Genes: Mbar_A0211 or Mbar_A2872 or Mbar_A2986

2. indolepyruvate ferredoxin oxidoreductase phenylpyvurate
   Coenzyme-A + 2 ferredoxin-oxidized-24Fe-4S + Phenylpyruvate <=> CO2 + 2 ferredoxin-reduced-24Fe-4S + H + Phenylacetyl-CoA  (cytoplasm)
   Genes: (Mbar_A0058 or Mbar_A2300 or Mbar_A2988) and (Mbar_A0057 or Mbar_A2987)

3. indolepyruvate ferredoxin oxidoreductase
   Coenzyme-A + 2 ferredoxin-oxidized-24Fe-4S + Indolepyruvate <=> CO2 + 2 ferredoxin-reduced-24Fe-4S + H + S-2-indol-3-yl-acetyl-CoA  (cytoplasm)
   Genes: (Mbar_A0058 or Mbar_A2300 or Mbar_A2988) and (Mbar_A0057 or Mbar_A2987)

4. indolepyruvate ferredoxin oxidoreductase hydroxyphenylpyvurate
   3-4-Hydroxyphenyl-pyruvate + Coenzyme-A + 2 ferredoxin-oxidized-24Fe-4S <=> CO2 + 2 ferredoxin-reduced-24Fe-4S + H + 4-Hydroxyphenylacetyl-CoA  (cytoplasm)
   Genes: (Mbar_A0058 or Mbar_A2300 or Mbar_A2988) and (Mbar_A0057 or Mbar_A2987)

5. phenylacetate CoA ligase hydroxyphenylacetate, EC 6.2.1.-
   4-Hydroxyphenylacetate + ATP + Coenzyme-A => AMP + 4-Hydroxyphenylacetyl-CoA + Diphosphate  (cytoplasm)
   Genes: Mbar_A0211 or Mbar_A2872 or Mbar_A2986

6. phenylacetate CoA ligase indoleacetate
   ATP + Coenzyme-A + Indole-3-acetate => AMP + S-2-indol-3-yl-acetyl-CoA + Diphosphate  (cytoplasm)
   Genes: Mbar_A0211 or Mbar_A2872 or Mbar_A2986

7. phenylalanine transaminase, EC 2.6.1.1, 2.6.1.5, 2.6.1.57
   2-Oxoglutarate + L-Phenylalanine <=> L-Glutamate + Phenylpyruvate  (cytoplasm)
   Genes: Mbar_A2386 or Mbar_A3133 or Mbar_A3279

8. tryptophan transaminase, EC 2.6.1.27
   2-Oxoglutarate + L-Tryptophan <=> L-Glutamate + Indolepyruvate  (cytoplasm)
   Genes: Mbar_A2386 or Mbar_A3133 or Mbar_A3279

9. tyrosine transaminase, EC 2.6.1.1, 2.6.1.5, 2.6.1.57
   2-Oxoglutarate + L-Tyrosine <=> 3-4-Hydroxyphenyl-pyruvate + L-Glutamate  (cytoplasm)
   Genes: Mbar_A2386 or Mbar_A3133 or Mbar_A3279

10. Phenylalanyl tRNA synthetase, EC 6.1.1.20
   ATP + L-Phenylalanine + tRNA-Phe => AMP + L-Phenylalanyl-tRNA-Phe + Diphosphate  (cytoplasm)
   Genes: Mbar_A2752 and (Mbar_A1375 or Mbar_A1204)

11. prephenate dehydratase, EC 4.2.1.51, 4.2.1.91
   H + Prephenate => CO2 + H2O + Phenylpyruvate  (cytoplasm)
   Genes: Mbar_A1930

12. tyrosyl tRNA synthetase, EC 6.1.1.1
   ATP + tRNA-Tyr + L-Tyrosine => AMP + Diphosphate + L-Tyrosyl-tRNA-Tyr  (cytoplasm)
   Genes: Mbar_A1745

13. Hydroxypyruvate reductase (NADPH), EC 1.1.1, 1.1.1.79, 1.1.1.81
   H + Nicotinamide-adenine-dinucleotide-phosphate--reduced + Hydroxypyruvate => R-Glycerate + Nicotinamide-adenine-dinucleotide-phosphate  (cytoplasm)
   Genes: Mbar_A2220

14. shikimate dehydrogenase, EC 1.1.1.25, 1.1.1.282
   3-Dehydroshikimate + H + Nicotinamide-adenine-dinucleotide-phosphate--reduced <=> Nicotinamide-adenine-dinucleotide-phosphate + Shikimate  (cytoplasm)
   Genes: Mbar_A0923

15. shikimate kinase, EC 2.7.1.71
   ATP + Shikimate => ADP + H + Shikimate-5-phosphate  (cytoplasm)
   Genes: Mbar_A3127 or Mbar_A3183

16. 3 phosphoshikimate 1 carboxyvinyltransferase, EC 2.5.1.19
   Phosphoenolpyruvate + Shikimate-5-phosphate <=> 5-O-1-Carboxyvinyl-3-phosphoshikimate + Phosphate  (cytoplasm)
   Genes: Mbar_A0891

17. chorismate synthase, EC 4.2.3.5
   5-O-1-Carboxyvinyl-3-phosphoshikimate => chorismate + Phosphate  (cytoplasm)
   Genes: Mbar_A1438

18. anthranilate synthase, EC 4.1.3.27
   chorismate + L-Glutamine => Anthranilate + L-Glutamate + H + Pyruvate  (cytoplasm)
   Genes: Mbar_A3626 and Mbar_A3627

19. anthranilate phosphoribosyltransferase, EC 2.4.2.18
   Anthranilate + 5-Phospho-alpha-D-ribose-1-diphosphate => Diphosphate + N-5-Phospho-D-ribosyl-anthranilate  (cytoplasm)
   Genes: Mbar_A3624

20. phosphoribosylanthranilate isomerase irreversible, EC 5.3.1.24
   N-5-Phospho-D-ribosyl-anthranilate => 1-2-Carboxyphenylamino-1-deoxy-D-ribulose-5-phosphate  (cytoplasm)
   Genes: Mbar_A3625

21. indole 3 glycerol phosphate synthase, EC 4.1.1.48
   1-2-Carboxyphenylamino-1-deoxy-D-ribulose-5-phosphate + H => C--3-Indolyl-glycerol-3-phosphate + CO2 + H2O  (cytoplasm)
   Genes: Mbar_A3621

22. tryptophan synthase indoleglycerol phosphate, EC 4.2.1.20
   C--3-Indolyl-glycerol-3-phosphate + L-Serine => Glyceraldehyde-3-phosphate + H2O + L-Tryptophan  (cytoplasm)
   Genes: Mbar_A3623 and (Mbar_A3503 or Mbar_A3622)

23. tryptophan synthase indole, EC 4.2.1.122, 4.2.1.20
   Indole + L-Serine <=> H2O + L-Tryptophan  (cytoplasm)
   Genes: Mbar_A3503 or Mbar_A3622

24. Tryptophanyl tRNA synthetase, EC 6.1.1.2
   ATP + tRNA-Trp + L-Tryptophan => AMP + Diphosphate + L-Tryptophanyl-tRNA-Trp  (cytoplasm)
   Genes: Mbar_A1374

25. tryptophan synthase indoleglycerol phosphate, EC 4.1.2.8, 4.2.1.20
   C--3-Indolyl-glycerol-3-phosphate => Glyceraldehyde-3-phosphate + Indole  (cytoplasm)
   Genes: Mbar_A3623

26. chorismate pyruvate-lyase (amino-accepting; anthranilate-forming), EC 4.1.3.27
   chorismate + Ammonium => Anthranilate + H2O + H + Pyruvate  (cytoplasm)
   Genes: Mbar_A3626 and Mbar_A3627

27. Chorismate pyruvate lyase, EC 4.1.3.40
   chorismate => Pyruvate + 4-Hydroxybenzoate  (cytoplasm)
   Genes: Mbar_A3626 and Mbar_A3627

28. L-tyrosine carboxy-lyase (tyramine-forming), EC 4.1.1.25, 4.1.1.28
   H + L-Tyrosine => CO2 + Tyramine  (cytoplasm)
   Genes: Mbar_A0977

29. 3 dehydroquinate dehydratase
   3-Dehydroquinate <=> 3-Dehydroshikimate + H2O  (cytoplasm)
   Genes: Mbar_A0922

30. 3 dehydroquinate synthase
   3-7-dideoxy-D-threo-hepto-2-6-diulosonate => 3-Dehydroquinate  (cytoplasm)
   Genes: Mbar_A0921

31. 3 7 dideoxy D threo hepto 2 6 diulosonate synthase
   3-7-dideoxy-D-threo-hepto-2-amino-6-ulosonate + H2O + Nicotinamide-adenine-dinucleotide => 3-7-dideoxy-D-threo-hepto-2-6-diulosonate + H + Nicotinamide-adenine-dinucleotide--reduced + Ammonium  (cytoplasm)
   Genes: Mbar_A0921

32. 6-deoxy-5-ketomannitol 1-phosphate:L-aspartate semialdehyde ligase
   L-Aspartate-4-semialdehyde + 6-deoxy-5-ketofructose-1-phosphate + H + Nicotinamide-adenine-dinucleotide--reduced => 3-7-dideoxy-D-threo-hepto-2-amino-6-ulosonate + Glyceraldehyde-3-phosphate + Nicotinamide-adenine-dinucleotide  (cytoplasm)
   Genes: Mbar_A0753 or Mbar_A0920

33. Hydroxypyruvate reductase (NADH), EC 1.1.1.26, 1.1.1.29, 1.1.1.81
   H + Nicotinamide-adenine-dinucleotide--reduced + Hydroxypyruvate => R-Glycerate + Nicotinamide-adenine-dinucleotide  (cytoplasm)
   Genes: Mbar_A2220

Genes: Mbar_A3624, Mbar_A3626, Mbar_A3627, Mbar_A1438, Mbar_A0922, Mbar_A0921, Mbar_A3621, Mbar_A0058, Mbar_A2300, Mbar_A2988, Mbar_A0057, Mbar_A2987, Mbar_A0211, Mbar_A2872, Mbar_A2986, Mbar_A2386, Mbar_A3133, Mbar_A3279, Mbar_A2752, Mbar_A1375, Mbar_A1204, Mbar_A1930, Mbar_A3625, Mbar_A0891, Mbar_A0923, Mbar_A3127, Mbar_A3183, Mbar_A3623, Mbar_A3503, Mbar_A3622, Mbar_A1374, Mbar_A1745, Mbar_A0753, Mbar_A0920, Mbar_A2220, Mbar_A0977

Subsystem: Tyrosine Tryptophan and Phenylalanine Metabolism